Increase, Liver fibrosis leads to Increase, Regenerative nodule formation
Key event relationship 3729, AOP-Wiki
Upstream event: Increase, Liver fibrosis
Downstream event: Increase, Regenerative nodule formation

Part of:
- Increased 11β-Hydroxysteroid dehydrogenase type 1 activity leading to MASLD progression via insulin resistance-associated mitochondrial dysfunction (AOP 624)
- Increased 11β-Hydroxysteroid dehydrogenase type 1 activity leading to MASLD progression via insulin resistance-associated oxidative stress (AOP 625)
- Increased 11β-Hydroxysteroid dehydrogenase type 1 activity leading to MASLD progression via insulin resistance-associated endoplasmic reticulum stress (AOP 626)
- Increased 11β-Hydroxysteroid dehydrogenase type 1 activity leading to MASLD progression via lipogenesis-associated mitochondrial dysfunction (AOP 627)
- Increased 11β-Hydroxysteroid dehydrogenase type 1 activity leading to MASLD progression via lipogenesis-associated oxidative stress (AOP 628)
- Increased 11β-Hydroxysteroid dehydrogenase type 1 activity leading to MASLD progression via lipogenesis-associated endoplasmic reticulum stress (AOP 629)